Organism: Arabidopsis thaliana (Mouse-ear cress)

Sub-pathway: trans-cinnamate from L-phenylalanine
Step 1 of 1: Phenylalanine ammonia-lyase 1, gene PAL1 (At2g37040), UniProt P35510, EC 4.3.1.24
  L-phenylalanine = (E)-cinnamate + NH4(+) [RHEA:21384] PMID:15276452
  Location: Cytoplasm
  Function: This is a key enzyme of plant metabolism catalyzing the first reaction in the biosynthesis from L-phenylalanine of a wide variety of natural products based on the phenylpropane skeleton.
  Evidence for the pathway: curator inference
Step 1 of 1: Phenylalanine ammonia-lyase 2, gene PAL2 (At3g53260), UniProt P45724, EC 4.3.1.24
  L-phenylalanine = (E)-cinnamate + NH4(+) [RHEA:21384] PMID:15276452
  Location: Cytoplasm
  Function: This is a key enzyme of plant metabolism catalyzing the first reaction in the biosynthesis from L-phenylalanine of a wide variety of natural products based on the phenylpropane skeleton.
  Evidence for the pathway: curator inference
Step 1 of 1: Phenylalanine ammonia-lyase 3, gene PAL3 (At5g04230), UniProt P45725, EC 4.3.1.24
  L-phenylalanine = (E)-cinnamate + NH4(+) [RHEA:21384] PMID:15276452
  Location: Cytoplasm
  Function: This is a key enzyme of plant metabolism catalyzing the first reaction in the biosynthesis from L-phenylalanine of a wide variety of natural products based on the phenylpropane skeleton.
  Evidence for the pathway: curator inference
Step 1 of 1: Phenylalanine ammonia-lyase 4, gene PAL4 (At3g10340), UniProt Q9SS45, EC 4.3.1.24
  L-phenylalanine = (E)-cinnamate + NH4(+) [RHEA:21384] PMID:15276452
  Location: Cytoplasm
  Function: This is a key enzyme of plant metabolism catalyzing the first reaction in the biosynthesis from L-phenylalanine of a wide variety of natural products based on the phenylpropane skeleton.
  Evidence for the pathway: curator inference

Pathway: trans-cinnamate biosynthesis (phenylpropanoid metabolism) in Arabidopsis thaliana (Mouse-ear cress).
